MNXR193187: reaction in the MetaNetX namespace

Reaction: tricholomic acid + H2O = (3R)-3,N5-dihydroxy-L-glutamine
Mass and charge balanced.
Compounds:
- tricholomic acid (MNXM1112472; chebi:9690), C5H8N2O4, charge 0, SMILES N[C@H](C(=O)O)[C@@H]1CC(=O)NO1
- H2O (WATER; mnx:WATER), H2O, charge 0, SMILES [H]O[H]
- (3R)-3,N5-dihydroxy-L-glutamine (MNXM1132361; metacycM:CPD-23413), C5H10N2O5, charge 0, SMILES [NH3+][C@H](C(=O)[O-])[C@H](O)CC(=O)NO

The same reaction in each source database:
- MetaCyc RXN-21517: (3R)-3,N5-dihydroxy-L-glutamine => tricholomate + H2O
